Alkanesulfonate degradation in Bilophila wadsworthia (strain 3_1_6)

Class: Organosulfur degradation

Member: Acetaldehyde dehydrogenase (acetylating), gene adhE, UniProt E5Y379, EC 1.2.1.10
  acetaldehyde + NAD(+) + CoA => acetyl-CoA + NADH + H(+) [RHEA:23288] PMID:30718429
  Function: Involved in an anaerobic respiration pathway that converts the sulfonate taurine (2-aminoethanesulfonate) to ammonia, acetate and sulfide. Catalyzes the oxidation of acetaldehyde to acetyl-CoA in the presence of CoASH and NAD(+). Highly prefers NAD(+) over NADP(+).
  Evidence for the pathway: curator inference (PMID:30718429)
Member: Alanine dehydrogenase, gene ald, UniProt E5Y944, EC 1.4.1.1
  L-alanine + NAD(+) + H2O => pyruvate + NH4(+) + NADH + H(+) [RHEA:18405]
  Function: Involved in an anaerobic respiration pathway that converts the sulfonate taurine (2-aminoethanesulfonate) to ammonia, acetate and sulfide. Acts as an alanine dehydrogenase that regenerates pyruvate, the amino group acceptor for the taurine--pyruvate aminotransferase enzyme, and liberates ammonia.
  Evidence for the pathway: curator inference (PMID:30718429)
Member: (2S)-3-sulfopropanediol sulfolyase, gene hpsG, UniProt E5Y7I4, EC 4.4.1.41
  (2S)-3-sulfopropanediol => hydroxyacetone + sulfite + H(+) [RHEA:68604] PMID:32571930
  Function: Involved in the degradation of the organosulfur compound 2(S)-dihydroxypropanesulfonate (DHPS) (PubMed:32571930). Catalyzes the radical-mediated C-S bond cleavage of DHPS to form sulfite and hydroxyacetone (PubMed:32571930). Can also catalyze isethionate desulfonation, but with much lower efficiency (PubMed:32571930).
  Evidence for the pathway: curator inference (PMID:32571930)
Member: (2S)-3-sulfopropanediol sulfolyase activating enzyme, gene hpsH, UniProt E5Y7I3, EC 1.97.1.-
  glycyl-[protein] + reduced [flavodoxin] + S-adenosyl-L-methionine => glycin-2-yl radical-[protein] + semiquinone [flavodoxin] + 5'-deoxyadenosine + L-methionine + H(+) [RHEA:61976] PMID:32571930
  Cofactors: [4Fe-4S] cluster
  Evidence for the pathway: curator inference (PMID:32571930)
Member: Isethionate sulfite-lyase, gene islA, UniProt E5Y378, EC 4.4.1.38
  2-hydroxyethane-1-sulfonate => acetaldehyde + sulfite + H(+) [RHEA:60452] PMID:30718429
  Evidence for the pathway: curator inference (PMID:30718429)
Member: Isethionate sulfite-lyase activating enzyme, gene islB, UniProt E5Y377, EC 1.97.1.-
  glycyl-[protein] + reduced [flavodoxin] + S-adenosyl-L-methionine => glycin-2-yl radical-[protein] + semiquinone [flavodoxin] + 5'-deoxyadenosine + L-methionine + H(+) [RHEA:61976] PMID:30718429
  Cofactors: [4Fe-4S] cluster
  Function: Involved in an anaerobic respiration pathway that converts the sulfonate taurine (2-aminoethanesulfonate) to ammonia, acetate and sulfide. Catalyzes activation of the isethionate sulfite-lyase IslA under anaerobic conditions by generation of an organic free radical on a glycine residue, via a homolytic cleavage of S-adenosyl-L-methionine (SAM).
  Evidence for the pathway: curator inference (PMID:30718429)
Member: Sulfoacetaldehyde reductase, gene sarD, UniProt E5Y946, EC 1.1.1.433
  2-hydroxyethane-1-sulfonate + NAD(+) => sulfoacetaldehyde + NADH + H(+) [RHEA:64516] PMID:30718429, PMID:30962433
  Evidence for the pathway: experimental (PMID:30718429, PMID:30962433)
Member: Taurine--pyruvate aminotransferase, gene tpa, UniProt E5Y945, EC 2.6.1.77
  taurine + pyruvate => sulfoacetaldehyde + L-alanine [RHEA:10420] PMID:30718429
  Cofactors: pyridoxal 5'-phosphate
  Evidence for the pathway: experimental (PMID:30718429)
